Organism: Homo sapiens
Source: CORUM
Purification: anti bait coimmunoprecipitation
Reference: PMID 14657022

Subunits (13):
- CDK8 (cyclin dependent kinase 8): Cyclin-dependent kinase 8
- MED1 (mediator complex subunit 1): Mediator of RNA polymerase II transcription subunit 1
- MED12 (mediator complex subunit 12): Mediator of RNA polymerase II transcription subunit 12
- MED13 (mediator complex subunit 13): Mediator of RNA polymerase II transcription subunit 13
- MED14 (mediator complex subunit 14): Mediator of RNA polymerase II transcription subunit 14
- MED15 (mediator complex subunit 15): Mediator of RNA polymerase II transcription subunit 15
- MED16 (mediator complex subunit 16): Mediator of RNA polymerase II transcription subunit 16
- MED17 (mediator complex subunit 17): Mediator of RNA polymerase II transcription subunit 17
- MED23 (mediator complex subunit 23): Mediator of RNA polymerase II transcription subunit 23
- MED25 (mediator complex subunit 25): Mediator of RNA polymerase II transcription subunit 25
- MED26 (mediator complex subunit 26): Mediator of RNA polymerase II transcription subunit 26
- MED6 (mediator complex subunit 6): Mediator of RNA polymerase II transcription subunit 6
- MED7 (mediator complex subunit 7): Mediator of RNA polymerase II transcription subunit 7

Complex: ARC92-Mediator complex
Experiemts show that the transcription coactivator ARC is required for SREBP (sterol regulatory element binding protein) control of cholesterol and lipid homeostasis. Several identical subunits appear in protein complexes like DRIP/ARC, CRSP, NAT, PC2, SMCC and Mediator, indicating that unique classes of transcription activators may share common sets or subsets of cofactors.
Synonyms: A-Med complex
Functions: protein binding; nucleus; positive regulation of DNA-templated transcription; regulation of DNA-binding transcription factor activity
